Organism: Homo sapiens (part 2 of 2)

Steps, following the curated links (steps without a link are placed after those that make their inputs), 22 in all:

(18) NR3C2 binds fludrocortisone
Equation: Florinef® + HSP90:ATP:FKBP4:PTGES3:NR3C2 → NR3C2:fludrocortisone
Takes place in: cytosol
Fludrocortisone is a synthetic mineralocorticoid used in conjunction with hydrocortisone to replace missing endogenous corticosteroids in patients with adrenal insufficiency. It is functionally similar to aldosterone, the body's primary endogenous mineralocorticoid, and is structurally analogous to cortisol, differing only by a fluorine atom at the 9-position of the steroid structure and having similar affinity for the mineralocorticoid receptor (NR3C2) as aldosterone (Rupprecht et al. 1993, Oelkers et al. 1994).
Fludrocortisone is indicated as partial replacement therapy for primary or secondary adrenocortical insufficiency in Addison's disease and for the treatment of salt-losing androgenital syndrome (Charmandari et al. 2014, Hamitouche et al. 2017). Fludrocortisone has also shown to be effective in the treatment of cerebral salt-wasting syndrome (Taplin et al. 2006, Misra et al. 2018). Common side effects of fludrocortisone include high blood pressure, swelling, heart failure, and low blood potassium.
Where:
  Florinef® = fludrocortisone [Guide to Pharmacology:2873]
  HSP90:ATP:FKBP4:PTGES3:NR3C2 = complex of NR3C2, 2 PTGES3, HSP90 dimer, FKBP4(2-459), ATP
  HSP90 dimer = any of HSP90, HSP90 homodimer
  HSP90 = complex of 2 HSP90AA1(2-732)
  HSP90 homodimer = complex of 2 HSP90AB1(2-724)
  NR3C2:fludrocortisone = complex of Florinef®, HSP90:ATP:FKBP4:PTGES3:NR3C2
PMID: 24503135, 8282004, 28083797, 8157723, 30105362, 17101713

(19) PGR binds PGR antagonists
Equation: HSP90:ATP:FKBP4:PTGES3:PGR + PGR antagonists → PGR:PGR antagonists
Takes place in: cytosol
The actions of progesterone, a critical regulator of normal female reproductive function in the uterus, the ovary, the mammary gland and the brain, are mediated via the progesterone receptor (PGR). The PGR antagonists mifepristone and ulipristal acetate are indicated for the medical abortion of pregnancy and as an emergency contraceptive, respectively. They both work by preventing the effects of progesterone on PGR (Zhi et al. 2003, Lusher et al. 2012, Rewinkel et al. 2008).
Where:
  HSP90:ATP:FKBP4:PTGES3:PGR = complex of PGR-1, 2 PTGES3, HSP90 dimer, FKBP4(2-459), ATP
  PGR antagonists = any of mifepristone, VA2914
  mifepristone = mifepristone [Guide to Pharmacology:2805]
  VA2914 = ulipristal acetate [Guide to Pharmacology:7460]
  PGR:PGR antagonists = complex of HSP90:ATP:FKBP4:PTGES3:PGR, PGR antagonists
PMID: 12781197, 18243712

(20) AR binds AR antagonists
Equation: HSP90:ATP:FKBP4:PTGES3:AR + AR antagonists → HSP90:ATP:FKBP4:PTGES3:AR:AR antagonists
Takes place in: cytosol
The actions of androgens on the androgen receptors(AR) can potentiate the growth and survival of prostate cancer cells. AR antagonist drugs can competitively inhibit androgens from binding to AR, inhibit AR nuclear translocation, as well as AR-mediated transcription which can all result in a decrease in prostate cancer cell proliferation and tumour size (Furr & Tucker 1996, Hodgson et al. 2007, Tran et al. 2009, Fizazi et al. 2018, Fizazi et al. 2015, Clegg et al. 2012). Androgens can also contribute to the development of androgen-dependent conditions such as acne and alopecia. Clascoterone blocks the effects of androgens that bind AR to treat these conditions (Rosette et al. 2019 , Herbert et al. 2020).
Where:
  HSP90:ATP:FKBP4:PTGES3:AR = complex of 2 PTGES3, HSP90 dimer, FKBP4(2-459), ATP, AR
  AR antagonists = any of bicalutamide, mifepristone, cyproterone acetate, flutamide, nilutamide, enzalutamide, apalutamide, darolutamide, clascoterone
  bicalutamide = bicalutamide [Guide to Pharmacology:2863]
  cyproterone acetate = cyproterone acetate [Guide to Pharmacology:2865]
  flutamide = flutamide [Guide to Pharmacology:6943]
  nilutamide = nilutamide [Guide to Pharmacology:2864]
  enzalutamide = enzalutamide [Guide to Pharmacology:6812]
  apalutamide = apalutamide [Guide to Pharmacology:9043]
  darolutamide = darolutamide [Guide to Pharmacology:10439]
  clascoterone = clascoterone [Guide to Pharmacology:11215]
  HSP90:ATP:FKBP4:PTGES3:AR:AR antagonists = complex of 2 PTGES3, HSP90 dimer, AR:AR antagonists, FKBP4(2-459), ATP
  AR:AR antagonists = complex of AR, AR antagonists
PMID: 30197098, 26313416, 31141847, 22266222, 19359544, 8560673, 32320027, 17804755

(21) AR binds AR agonists
Equation: AR agonists + HSP90:ATP:FKBP4:PTGES3:AR → HSP90:ATP:FKBP4:PTGES3:AR:AR agonists
Takes place in: cytosol
Endogenous androgens such as testosterone and dihydrotestosterone are steroid hormones that regulate the development and maintenance of male characteristics in vertebrates through their binding to the androgen receptor (AR) (Tóth & Zakár 1982, Askew et al. 2007, Brinkmann 2011). They are synthesised from cholesterol in the testes, ovaries and the adrenal glands. Synthetic androgen agonists (AR agonists) are used in androgen replacement therapy to counter the effects of male hypogonadism (diminished functional activity of the gonads) (Rey & Grinspon 2020), to help with menopausal symptoms (Marina et al. 2020), in delayed puberty, the prophylactic treatment of hereditary angioedema (Bork 2018), the treatment of endometriosis (Simitsidellis et al. 2018, Gibson et al. 2020), muscle wasting (Woerdeman & de Ronde 2011, von Haehling 2017), erectile dysfunction (Morgunov et al. 2007, Aversa et al. 2019), osteoporosis (Chen et al. 2019) and to treat breast cancer in women (Kono et al. 2016, Kono et al. 2017, Chen et al. 2020, Basaria et al. 2001, Shahidi 2001).
Both natural and synthetic androgens can act as anabolic–androgenic steroids (AAS, commonly called anabolic steroids). AASs can contribute to increases in body weight, often as lean mass increases can see gains in muscular strength and performance enhancement. For these reasons, their use in sport has been banned because of the potential to gain unfair advantage in physical competitions (Sjöqvist et al. 2008, Kicman 2008).
Where:
  AR agonists = any of methyltestosterone, nandrolone, danazol, oxandrolone, stanozolol, testosterone propionate, fluoxymesterone, dromostanolone propionate, nandrolone decanoate, oxymetholone, testosterone undecanoate, testosterone cypionate
  methyltestosterone = methyltestosterone [Guide to Pharmacology:6945]
  nandrolone = nandrolone [Guide to Pharmacology:6949]
  danazol = danazol [Guide to Pharmacology:6942]
  oxandrolone = oxandrolone [Guide to Pharmacology:7092]
  stanozolol = stanozolol [Guide to Pharmacology:10369]
  testosterone propionate = testosterone propionate [Guide to Pharmacology:7100]
  fluoxymesterone = fluoxymesterone [Guide to Pharmacology:2861]
  dromostanolone propionate = dromostanolone propionate [Guide to Pharmacology:6947]
  nandrolone decanoate = nandrolone decanoate [PubChem Compound:9677]
  oxymetholone = oxymetholone [PubChem Compound:5281034]
  HSP90:ATP:FKBP4:PTGES3:AR:AR agonists = complex of 2 PTGES3, HSP90 dimer, FKBP4(2-459), ATP, AR:AR agonists
  AR:AR agonists = complex of AR agonists, AR
PMID: 21158691, 32448030, 31826031, 17591767, 32016915, 18254226, 31731497, 18500378, 28755533, 32982970, 11701661, 28919297, 11589254, 21796517, 32544881, 27663436, 28301631, 6891012, 18514731, 31110491

(22) NR3C2 binds NR3C2 antagonists
Equation: NR3C2 antagonists + HSP90:ATP:FKBP4:PTGES3:NR3C2 → NR3C2:NR3C2 antagonists
Takes place in: cytosol
The mineralocorticoid receptor (Nuclear receptor subfamily 3 group C member 2, NR3C2) is a receptor with equal affinity for both mineralocorticoids (MC) such as aldosterone and glucocorticoids (GC) such as corticosterone or cortisol. NR3C2 is expressed in many tissues such as kidney, heart, the CNS and sweat glands. Its activation leads to the expression of proteins regulating ionic and water transport resulting in the reabsorption of sodium. Consequently, there is an increase in extracellular volume, an increase in blood pressure, and increased excretion of potassium to maintain normal salt concentrations.
Synthetic NR3C2 antagonists competitively inhibit NR3C2 (Kagawa et al. 1957, Pollow et al. 1992, Rupprecht et al. 1993) in the kidney distal convoluted tubule to promote sodium and water excretion and potassium retention. These diuretic drugs are typically indicated for congestive heart failure, hypertension and chronic kidney disease. Synthetic antagonists of NR3C2 include the steroidal compounds spironolactone, eplerenone, and drospirenone. Nimodipine, a calcium channel blocker, can also act as an NR3C2 antagonist (Dietz et al. 2008, Luther 2014).
The broad clinical use of steroidal mineralocorticoid receptor antagonists is limited by the potential risk of inducing hyperkalemia. Novel, non-steroidal NR3C2 antagonists demonstrate an improved therapeutic index for hyperkalemic risk compared to their steroidal counterparts in preclinical models (reviews Kolkhof et al. 2015, Kolkhof & Bärfacker 2017, Sueta et al. 2020). Compounds undergoing clinical trials include apararenone (no trial data), esaxerenone (Arai et al. 2015), and finerenone (Bärfacker et al. 2012, Amazit et al. 2015).
Where:
  NR3C2 antagonists = any of SC-66110, spiractin, ZK30595, nimodipine, finerenone, esaxerenone, apararenone
  SC-66110 = eplerenone [Guide to Pharmacology:2876]
  spiractin = spironolactone [Guide to Pharmacology:2875]
  ZK30595 = drospirenone [Guide to Pharmacology:2874]
  nimodipine = nimodipine [Guide to Pharmacology:2523]
  finerenone = Finerenone [ChemSpider:28669387]
  esaxerenone = Esaxerenone [ChemSpider:28666733]
  apararenone = Apararenone [ChemSpider:28663572]
  NR3C2:NR3C2 antagonists = complex of NR3C2 antagonists, HSP90:ATP:FKBP4:PTGES3:NR3C2
PMID: 32114686, 13486053, 1493716, 24992570, 8282004, 18250364, 26073023, 22791416, 26203193, 26083526, 28634268

Members (38): ACTR10, ACTR1A, AR, CAPZA1, CAPZA2, CAPZA3, CAPZB, DCTN1, DCTN2, DCTN3, DCTN4, DCTN5, DCTN6, DNAJA1, DNAJA2, DNAJA4, DNAJB1, DYNC1H1, DYNC1I1, DYNC1I2, DYNC1LI1, DYNC1LI2, DYNLL1, DYNLL2, FKBP4, FKBP5, HSP90AA1, HSP90AB1, HSPA1A, HSPA1B, HSPA1L, HSPA2, HSPA8, NR3C1, NR3C2, PGR, PTGES3, STIP1

Pathway: HSP90 chaperone cycle for SHRs
Reactome R-HSA-3371497; GO: cellular response to steroid hormone stimulus (GO:0071383)

Parent pathway: Cellular responses to stress

Steroid hormone receptors (SHR) are transcription factors that become activated upon sensing steroid hormones such as glucocorticoids, mineralocorticoids, progesterone, androgens, or estrogen (Escriva et al 2000; Griekspoor A et al. 2007; Eick GN & Thornton JW. 2011). Depending on SHR type and the presence of ligand, they show different subcellular localizations. Whereas both unliganded and liganded estrogen receptors (ERalpha and ERbeta) are predominantly nuclear, unliganded glucocorticoid (GR) and androgen receptors (AR) are mostly located in the cytoplasm and completely translocate to the nucleus only after binding hormone (Htun H et al. 1999; Stenoien D et al. 2000; Tyagi RK et al. 2000; Cadepond F et al. 1992; Jewell CM et al. 1995; Kumar S et al. 2006). The unliganded mineralocorticoid receptor (MR) is partially cytoplasmic but can be found in nucleus in the ligand-bound or ligand-free form (Nishi M & Kawata M 2007). The progesterone receptor (PR) exists in two forms (PRA and PRB) with different ratios of nuclear versus cytoplasmic localization of the unliganded receptor. In most cell contexts, the PRA isoform is a repressor of the shorter PRB isoform, and without hormone induction it is mostly located in the nucleus, whereas PRB distributes both in the nucleus and in the cytoplasm (Lim CS et al. 1999; Griekspoor A et al. 2007). In the absence of ligand, members of the steroid receptor family remain sequestered in the cytoplasm and/or nucleus in the complex with proteins of HSP70/HSP90 chaperone machinery (Pratt WB & Dittmar KD1998). The highly dynamic ATP-dependent interactions of SHRs with HSP90 complexes regulate SHR cellular location, protein stability, competency to bind steroid hormones and transcriptional activity (Echeverria PC & Picard D 2010). Understanding the mechanism of ATPase activity of HSP90 is mostly based on structural and functional studies of the Saccharomyces cerevisiae Hsp90 complexes (Meyer P et al. 2003, 2004; Ali MM et al. 2006; Prodromou C et al. 2000; Prodromou C 2012). The ATPase cycle of human HSP90 is less well understood, however several studies suggest that the underlying enzymatic mechanisms and a set of conformational changes that accompany the ATPase cycle are highly similar in both species (Richter K et al. 2008; Vaughan CK et al. 2009). Nascent SHR proteins are chaperoned by HSP70 and HSP40 to HSP90 cycle via STIP1 (HOP) (and its TPR domains) (Hernández MP et al. 2002a,b; EcheverriaPC & Picard D 2010; Li J et al. 2011). The ATP-bound form of HSP90 leads to the displacement of STIP1 by immunophilins FKBP5 or FKBP4 resulting in conformational changes that allow efficient hormone binding (Li J et al. 2011). PTGES3 (p23) binds to HSP90 complex finally stabilizing it in the conformation with a high hormone binding affinity. After hydrolysis of ATP the hormone bound SHR is released from HSP90 complex. The cytosolic hormone-bound SHR can be transported to the nucleus by several import pathways such as the dynein-based nuclear transport along microtubules involving the transport of the entire HSP90 complex or nuclear localization signals (NLS)-mediated nuclear targeting by importins (Tyagi RK et al. 2000; Cadepond F et al. 1992; Jewell CM et al. 1995; Kumar S et al. 2006). It is worth noting that GR-importin interactions can be ligand-dependent or independent (Freedman & Yamamoto 2004; Picard & Yamamoto 1987). In the nucleus ligand-activated SHR dimerizes, binds specific sequences in the DNA, called Hormone Responsive Elements (HRE), and recruits a number of coregulators that facilitate gene transcription. Nuclear localization is essential for SHRs to transactivate their target genes, but the same receptors also possess non-genomic functions in the cytoplasm.
The Reactome module describes the ATPase-driven conformational cycle of HSP90 that regulates ligand-dependent activation of SHRs.
PMID: 7495692, 9950689, 17446698, 11809754, 20006655, 10918302, 12161444, 16388893, 1612132, 20837101, 21170051, 18406276, 10770489, 10935541, 23806880, 10076994, 22955504, 17464358